EC 3.2.1.20: alpha-glucosidase (BRENDA) (part 23 of 27)
Reaction: Hydrolysis of terminal, non-reducing (1->4)-linked alpha-D-glucose residues with release of D-glucose

Temperature optimum (continued):
- 45 °C (assay at); Entamoeba histolytica, Aspergillus nidulans [Bravo-Torres 2003, Kato 2002]
- 45 °C (free enzyme); Geobacillus stearothermophilus [Chen 2018]
- 45 °C (recombinant His-tagged enzyme); Apis cerana indica [Kaewmuangmoon 2013]
- 45-50 °C (formation of ethyl-alpha-D-glucose); Mortierella alliacea [Tanaka 2002]
- 50 °C; Lentinula edodes, Mucor racemosus, Penicillium oxalicum, Talaromyces purpureogenus, Cyberlindnera fabianii [Yamasaki 1978, Yamasaki 1977b, Yamasaki 1977d, Yamasaki 1976b, Kato 2011]
- 50 °C (alpha-glucosidase III); Allium fistulosum [Suzuki 1984]
- 50 °C (assay at); Ferroplasma acidiphilum [Ferrer 2005]
- 50 °C (enzyme immobilized on magnetic chitosan microspheres); Geobacillus stearothermophilus [Chen 2018]
- 50 °C (hydrolysis of soluble starch); Oryza sativa [Takahashi 1971]
- 50 °C (isozyme MG4); Camelus dromedarius [Mohamed 2007]
- 50-55 °C (alpha-glucosidase II and III); Oryza sativa [Yamasaki 1985a]
- 50-60 °C; [Bacillus] caldovelox, Amylomyces rouxii, Panicum miliaceum [Giblin 1987, Flores-Carreon 1972, Yamasaki 2005]
- 52 °C; Fagopyrum esculentum [Takahashi 1968]
- 52.5 °C (extracellular enzyme); Saccharomycopsis fibuligera [Reiser 1995]
- 54 °C; Thermomonospora curvata [Janda 1997]
- 55 °C; Aspergillus awamori, Oryza sativa, Mucor javanicus, Geobacillus thermodenitrificans, Aspergillus niger [Yamasaki 1977a, Yamasaki 1987, Yamasaki 1973a, Ezeji 2006, Wang 2017a]
- 55 °C (alpha-glucosidase I); Oryza sativa [Yamasaki 1985a]
- 55 °C (alpha-glucosidase I and II); Allium fistulosum [Suzuki 1984]
- 55 °C (assay at); Trichoderma viride, Aspergillus niger [Shanmugam 2001, Zhao 2017]
- 55 °C (hydrolysis of maltose); Oryza sativa [Takahashi 1971]
- 55 °C (substrate maltose); Mortierella alliacea [Tanaka 2002]
- 55-60 °C (assay at); Geobacillus stearothermophilus [Tsujimoto 2007]
- 55-60 °C (hydrolysis of sucrose); Ferroplasma acidiphilum [Ferrer 2005]
- 60 °C; Rattus norvegicus, Paecilomyces variotii, Lipomyces starkeyi, Sus scrofa, Aureobasidium pullulans, Malbranchea cinnamomea, Thermochaetoides thermophila, Aspergillus niger, Caldanaerobacter subterraneus subsp. tengcongensis MB4, Ferroplasma acidiphilum, Thermoascus aurantiacus, Geobacillus stearothermophilus [Muto 1990, O'Mahony 1987, Kelly 1985, Hibi 1976, Saha 1993, Gupta 1993, Giannesi 2006, Chen 2010, Zhou 2009, Golyshina 2006, De Oliveira 2016, Chen 2018]
- 60 °C (alpha-glucosidase I); Vigna radiata [Yamasaki 1979]
- 60 °C (assay at); Caldanaerobacter subterraneus subsp. tengcongensis [Zhou 2010]
- 60 °C (glucoamylase); Aspergillus niger [Brizova 1992]
- 65 °C; Beta vulgaris, Purpureocillium lilacinum, Aspergillus niveus [Suzuki 1985b, Kobayashi 2003, da Silva 2009]
- 65 °C (alpha-glucosidase II-1 and II-2); Vigna radiata [Yamasaki 1979]
- 65 °C (immobilized enzyme entrapped in agar); Bacillus licheniformis [Nawaz 2015]
- 70 °C; Thermoascus aurantiacus [Carvalho 2010, Carvalho 2006]
- 75 °C; Parageobacillus thermoglucosidasius, Bacillus sp. (in: Bacteria), Thermoanaerobacter thermohydrosulfuricus, Bifidobacterium longum subsp. Longum [Suzuki 1976, Nakao 1994, Saha 1991, Kim 2017]
- 75 °C (assay at); Saccharolobus solfataricus [Giuliano 2004]
- 80 °C; Thermoplasma acidophilum [Seo 2011]
- 80 °C (alpha-glucosidase II); Bacillus thermoamyloliquefaciens [Kashiwabara 2000]
- 80 °C (assay at); Sulfurisphaera tokodaii [Park 2013]
- 80 °C (optimum transglycosylation activity); Thermoplasma acidophilum [Park 2014]
- 85 °C (assay at); Saccharolobus solfataricus [Ernst 2006]
- 85 °C (recombinant enzyme, substrate glycogen); Saccharolobus solfataricus [Rolfsmeier 1998]
- 87 °C (recombinant AglA); Picrophilus torridus [Angelov 2006]
- 90 °C; Thermotoga maritima, Thermus caldophilus, Pyrobaculum arsenaticum [Raasch 2000, Nashiru 2001, Jung 2016]
- 90 °C (maximal activity at); Thermus thermophilus HB27 [Alarico 2008]
- 95 °C; Sulfurisphaera tokodaii [Park 2013]
- 95-100 °C; Sulfolobus acidocaldarius [Choi 2013]
- 98 °C (at pH 5.0-6.0); Pyrococcus furiosus [Chang 2001]

Temperature range:
- 15-50 °C (15°C: about 35% of maximal activity, 50°C: about 25% of maximal activity); Rhizobium sp. [Berthelot 1999]
- 20-45 °C (about 45% of maximal activity at 20°C and at 45°C); Bacillus cereus [Yamasaki 1974]
- 20-50 °C (20°C: about 35% of maximal activity, 50°C: about 25% of maximal activity); Escherichia coli [Olusanya 1986]
- 20-50 °C (20°C: about 50% of maximal activity, 50°C: about 60% of maximal activity); Lactobacillus acidophilus [Li 1983]
- 20-60 °C (20°C: about 25% of maximal activity, 60°C: about 20% of maximal activity); Talaromyces purpureogenus [Yamasaki 1976b]
- 20-70 °C (20°C: about 35% of maximal activity of alpha-glucosidase I with starch as substrate, about 20% of maximal activity of alpha-glucosidase II with maltose as substrate, about 20% of maximal activity of alpha-glucosidase II with maltose as substrate, about 45% of maximal activity of alpha-glucosidase II with starch as substrate, 70°C: about 20% of maximal activity of alpha-glucosidase I with starch as substrate, about 20% of maximal activity of alpha-glucosidase II with maltose as substrate, about 15% of maximal activity of alpha-glucosidase II with maltose as substrate, about 30% of maximal activity of alpha-glucosidase II with starch as substrate); Oryza sativa [Takahashi 1971]
- 20-70 °C (about 35% of maximal activity at 20°C and at 70°C); [Bacillus] caldovelox [Giblin 1987]
- 30-100 °C; Thermus thermophilus HB27 [Alarico 2008]
- 30-45 °C (30°C: about 60% of maximal activity, 45°C: about 90% of maximal activity); Saccharomyces logos [Chiba 1973]
- 30-50 °C (profile overview, 50% of maximal activity at 35-45°C, maximal activity at 30-40°C); Alkalihalophilus pseudofirmus [Wang 2017b]
- 30-60 °C; Aspergillus niger [Chen 2010]
- 30-60 °C (2 h, stable); Parageobacillus thermoglucosidasius [Suzuki 1976]
- 30-60 °C (30°C, 60% of maltase activity, 88% of alpha-glucosidase activity, 60°C: no maltase activity, 8% of alpha-glucosidase activity); Bacillus licheniformis [Kelly 1986]
- 30-60 °C (30°C: about 25% of maximal activity, 60°C: about 40% of maximal activity); Penicillium oxalicum [Yamasaki 1977d]
- 30-60 °C (30°C: about 55% of maximal activity, 60°C: about 45% of maximal activity); Fagopyrum esculentum [Takahashi 1968]
- 35-55 °C (about 50% of maximal activity at 35°C and 55°C); Phaffia rhodozyma [Marin 2006]
- 35-55 °C (the free enzyme is active between 35 and 55°C); Geobacillus stearothermophilus [Chen 2018]
- 35-60 °C (about 20% of maximal activity at 35°C and at 60°C); Mucor racemosus [Yamasaki 1977b]
- 35-60 °C (about 55% of maximal activity at 35°C and at 60°C); Thermomonospora curvata [Janda 1997]
- 35-70 °C (10% of maximal activity at 35°C, 33% at 70°C, steady increase in activity from 35 to 60°C, sharp drop of activity above 65°C); Thermochaetoides thermophila [Giannesi 2006]
- 35-70 °C (35°C: about 60% of maximal activity, 70°C: about 10% of maximal activity); Amylomyces rouxii [Flores-Carreon 1972]
- 35-75 °C (30% of maximal activity at 35°C, 80% of maximal activity at 45-60°C, inactive above 75°C); Geobacillus thermodenitrificans [Ezeji 2006]
- 40-55 °C (recombinant His-tagged enzyme, over 80% of maximal activity in this range); Apis cerana indica [Kaewmuangmoon 2013]
- 40-60 °C (40°C: about 50% of maximal activity, 60°C: about 25% of maximal activity); Mucor javanicus [Yamasaki 1973a]
- 40-60 °C (the enzyme immobilized on magnetic chitosan microspheres shows about 40% activity at 30°C, about 50% activity at 40°C, 100% activity at 50°C, and about 90% activity at 60°C); Geobacillus stearothermophilus [Chen 2018]
- 40-70 °C (40°C: about 50% of maximal maltase activity, about 60% of maximal alpha-glucosidase activity, 70°C: about 25% of maltase activity, about 70% of alpha-glucosidase activity); Sus scrofa [Hibi 1976]
- 45-70 °C (40°C: about 50% of maximal activity, 70°C: about 45% of maximal activity); Aureobasidium pullulans [Saha 1993]
- 48-80 °C (48°C: about 50% of maximal activity, 80°C: about 95% of maximal activity); Thermoanaerobacter thermohydrosulfuricus [Saha 1991]
- 5-50 °C (5°C: about 50% of maximal activity, 50°C: about 20% of maximal activity, maltase); Aspergillus niger [Brizova 1992]
- 5-80 °C (5°C: about 50% of maximal activity, 80°C: about 40% of maximal activity, glucoamylase); Aspergillus niger [Brizova 1992]
- 50-55 °C (the enzyme activity decreases significantly at temperatures below 55°C, and about 80% of the catalytic activity is lost at 50°C); Bifidobacterium longum subsp. Longum [Kim 2017]
- 50-80 °C (activity range, profile, overview); Thermoascus aurantiacus [Carvalho 2010]
- 60-80 °C (60°C: about 35% of maximal activity, 80°C: about 70% of maximal activity); Bacillus sp. (in: Bacteria) [Nakao 1994]
- 60-90 °C (60°C: about 55% of maximal activity, 90°C: about 75% of maximal activity); Thermoplasma acidophilum [Seo 2011]
- 65-100 °C (50% of maximal activity at 65°C and 100°C); Thermotoga maritima [Raasch 2000]
- 65-115 °C (65°C: about 30% of maximal activity, 115°C: about 25% of maximal activity); Saccharolobus solfataricus [Rolfsmeier 1995]
- 75-110 °C (75°C: about 50% of maximal activity, 110°C: about 75% of maximal activity); Sulfurisphaera tokodaii [Park 2013]
- 80 °C (more than 70% of maximum activity); Pyrobaculum arsenaticum [Jung 2016]
- 80-110 °C (80°C: about 60% of maximal activity, 110°C: about 80% of maximal activity); Sulfolobus acidocaldarius [Choi 2013]
- 90-108 °C (activity at 90°C is about 45% of the activity at 108°C); Pyrococcus furiosus [Brown 1990]
- 95-115 °C (95°C: about 50% of maximal activity, 105-115°C: optimum); Pyrococcus furiosus [Constantino 1990]

pI:
- 4-4.6 (for CHO cell-derived rhGAA); Homo sapiens [McVie-Wylie 2008]
- 4.2-4.6 (for CHO cell-derived tgGAA); Homo sapiens [McVie-Wylie 2008]
- 4.6-4.7 (isoelectric focusing); Purpureocillium lilacinum [Kobayashi 2003]
- 4.6-4.9 (for CHO cell-derived HP-GAA); Homo sapiens [McVie-Wylie 2008]
- 4.9 (alpha-glucosidase II, isoelectric focusing); Bacillus thermoamyloliquefaciens [Kashiwabara 2000]
- 4.9 (isoelectric focusing); Trichoderma viride [Shanmugam 2001]
- 5.29 (calculated from sequence); Thermoplasma acidophilum [Seo 2011]
- 5.9 (calculated from sequence); Sulfolobus acidocaldarius [Choi 2013]
- 6.42 (calculated from sequence); Ferroplasma acidiphilum [Ferrer 2005, Golyshina 2006]
- 8.3 (isoelectric focusing); Panicum miliaceum [Yamasaki 2005]
- 9.53 (calculated from sequence); Ferroplasma acidiphilum [Golyshina 2006]

pH stability:
- 2.5 (50°C, t1/2: 34 min); Ferroplasma acidiphilum [Ferrer 2005]
- 2.5-8 (purified native enzyme, stable); Panicum miliaceum [Yamasaki 2005]
- 3-10; Thermoascus aurantiacus [Carvalho 2006]
- 3-6 (50°C, 1 h, completely stable); Aureobasidium pullulans [Saha 1993]
- 3-8 (4°C, 24 h, native and deglycosylated enzyme, stable); Schizosaccharomyces pombe [Okuyama 2005]
- 3-8 (increase of enzyme activity with pH increase, above 8 decrease of enzyme activity with increasing pH); Chilo suppressalis [Zibaee 2009]
- 3-9 (purified enzyme, completely stable); Thermoascus aurantiacus [Carvalho 2010]
- 3.5-6.5 (30°C, 20 h, stable); Vigna radiata [Yamasaki 1979]
- 3.5-7 (30°C, 19 h, stable, alpha-glucoamylase I); Allium fistulosum [Suzuki 1984]
- 3.5-7 (30°C, 20 h, stable); Penicillium oxalicum [Yamasaki 1977d]
- 3.5-8 (30°C, 19 h, stable, alpha-glucoamylase II and III); Allium fistulosum [Suzuki 1984]
- 3.5-8 (4°C, 24 h, stable); Aspergillus niger [Kita 1991]
- 3.5-8.5 (completely stable); Saccharolobus solfataricus [Martino 2001]
- 3.6-6.6 (27°C, 20 h, stable); Saccharomyces logos [Chiba 1973]
- 4 (most thermolabile at, high concentrations of sucrose protect from inactivation); Hordeum vulgare [Muslin 2000]
- 4-11 (4°C, 30 min, the enzyme retains at least 85% of its maximal activity); Sulfurisphaera tokodaii [Park 2013]
- 4-11 (at 31°C, stable); Parageobacillus thermoglucosidasius [Suzuki 1976]
- 4-5.5 (30°C, 20 h, stable, glucosidase I and II); Oryza sativa [Yamasaki 1980]
- 4-6 (30°C, 20 h, stable); Lentinula edodes [Yamasaki 1978]
- 4-7 (30°C, 20 h); Mucor javanicus [Yamasaki 1976a]
- 4-7 (30°C, 20 h, stable); Oryza sativa, Mucor racemosus [Yamasaki 1987, Yamasaki 1985a, Yamasaki 1977b]
- 4-7.3 (37°C, 30 min, stable); Fagopyrum esculentum [Takahashi 1968]
- 4-8 (25°C, 3 min); Sus scrofa [Matsui 1983]
- 4-8 (4°C, 24 h, stable); Saccharomycopsis fibuligera [Reiser 1995]
- 4-8 (purified recombinant His-tagged enzyme, over 80% activity remaining); Apis cerana indica [Kaewmuangmoon 2013]
- 4-8.5 (acid-alkaline tolerant, remains stable after 2 h incubation); Aspergillus niveus [da Silva 2009]
- 4-9 (20 min, retains more than 80% of its activity); [Bacillus] caldovelox [Giblin 1987]
- 4.5 (labile below pH 4.5); Apis mellifera [Nishimoto 2001]
- 4.5-10.5; Apis cerana japonica [Wongchawalit 2006]
- 4.5-10.5 (purified alpha-glucosidase I, 24 h, 4°C, stable within this range); Apis cerana japonica [Wongchawalit 2006]
- 4.5-6 (stable); Aspergillus awamori [Yamasaki 1977a]
- 4.5-6.5; Thermoascus aurantiacus [De Oliveira 2016]
- 5 (37°C, 1 h, stable); Vitis vinifera [Peruffo 1978]
- 5-10 (stable); Apis mellifera [Nishimoto 2001]
- 5-6 (most stable at); Thermoanaerobacter thermohydrosulfuricus [Saha 1991]
- 5-8.5 (loss of less than 10% activity); Aspergillus nidulans [Kato 2002]
- 5-9 (4°C, 24 h, stable); Homo sapiens [Minamiura 1982]
- 5.2-6.8 (80% of maximal activity of alpha-glucosidase from strain HB27 is retained between pH 5.2 and 6.8); Thermus thermophilus HB27 [Alarico 2008]
- 5.5 (34°C, 0.009 mg/ml bovine serum albumin, 19 h, 67% remaining activity, the half-life is about 30 h); Aplysia fasciata [Andreotti 2006]
- 5.5-6.5 (20 min, completely stable); [Bacillus] caldovelox [Giblin 1987]
- 5.5-7 (30°C, 20 h, stable); Talaromyces purpureogenus [Yamasaki 1976b]
- 5.8 (34°C, 0.009 mg/ml bovine serum albumin, 19 h, 64% remaining activity, the half-life is about 30 h); Aplysia fasciata [Andreotti 2006]
- 6-8.5 (55.5°C, stable); Parageobacillus thermoglucosidasius [Suzuki 1976]
- 6-8.5 (stable); Thermus caldophilus [Nashiru 2001]
- 6-9 (4°C, 16 h, stable); Solanum tuberosum [Killilea 1978]
- 6-9 (stable, alpha-glucosidase); Bacillus amyloliquefaciens [Fogarty 1985]
- 6-9.5 (1 h, 30°C, stable, maltase); Bacillus amyloliquefaciens [Fogarty 1985]
- 6.5 (34°C, 0.009 mg/ml bovine serum albumin, 19 h, 69% remaining activity, the half-life is about 30 h); Aplysia fasciata [Andreotti 2006]
- 6.8-7.3 (30°C, 20 h, stable); Bacillus cereus [Yamasaki 1974]
- 9 (alpha-glucosidase remains fairly stable, maltase retains only 10% of its activity); Bacillus licheniformis [Kelly 1986]

References:
[Yamasaki 1977a] Yamasaki, Y.; Suzuki, Y.; Ozawa, J. Three forms of alpha-glucosidase and a glucoamylase from Aspergillus awamori (1977), Agric. Biol. Chem., 41, 2149-2161.
[Muto 1990] Muto, N.; Nakamura, T.; Yamamoto, I. Enzymatic formation of a nonreducing L-ascorbic acid alpha-glucoside: purification and properties of alpha-glucosidases catalyzing site-specific transglucosylation from rat small intestine (1990), J. Biochem., 107, 222-227.
[Yamasaki 1987] Yamasaki, Y.; Konno, H. Purification and properties of wall-bound alpha-glucosidase from suspension-cultured rice cells (1987), Agric. Biol. Chem., 51, 3239-3244.
[Giblin 1987] Giblin, M.; Kelly, C.T.; Fogarty, W.M. Thermostable alpha-glucosidase produced by Bacillus caldovelox DSM411 (1987), Can. J. Microbiol., 33, 614-618.
[O'Mahony 1987] O'Mahony, M.R.; Kelly, C.T.; Fogarty, W.M. Purification and characterization of the extracellular maltase of Paecilomyces varioti CMI 16196 (1987), Biotechnol. Lett., 9, 317-322.
[Olusanya 1986] Olusanya, O.; Olutiola, P.O. Characterization of maltase from enteropathogenic Escherichia coli (1986), FEMS Microbiol. Lett., 36, 239-244.
[Kelly 1986] Kelly, C.T.; Giblin, M.; Fogarty, W.M. Resolution, purification, characterization of two extracellular glucohydrolases, alpha-glucosidase and maltase, of Bacillus licheniformis (1986), Can. J. Microbiol., 32, 342-347.
[Kelly 1985] Kelly, C.T.; Moriarty, M.E.; Fogarty, W.M. Thermostable extracellular alpha-amylase and alpha-glucosidase of Lipomyces starkeyi (1985), Appl. Microbiol. Biotechnol., 22, 352-358.
[Fogarty 1985] Fogarty, W.M.; Kelly, C.T.; Kadam, S.K. Separation and characterization of an alpha-glucosidase and maltase from Bacillus amyloliquefaciens (1985), Can. J. Microbiol., 31, 670-674.
[Yamasaki 1985a] Yamasaki, Y.; Konno, H. Three forms of alpha-glucosidase from suspension-cultured rice cells (1985), Agric. Biol. Chem., 49, 3383-3390.
[Suzuki 1985b] Suzuki, Y.; Uchida, K. An alpha-glucosidase from endosperm of germinating edible beet seeds (1985), Agric. Biol. Chem., 49, 863-865.
[Suzuki 1984] Suzuki, Y.; Uchida, K. Three forms of alpha-glucosidase from welsh onion (Allium fistulosum L.) (1984), Agric. Biol. Chem., 48, 1343-1345.
[Brizova 1992] Brizova, K.; Kralova, B.; Demnerova, K. Isolation and characterization of alpha-glucosidase from Aspergillus niger (1992), J. Chromatogr., 593, 125-131.
[Li 1983] Li, K.B.; Chan, K.Y. Production and properties of alpha-glucosidase from Lactobacillus acidophilus (1983), Appl. Environ. Microbiol., 46, 1380-1387.
[Yamasaki 1980] Yamasaki, Y.; Suzuki, Y. Two forms of alpha-glucosidase from rice seeds at the milky stage (1980), Agric. Biol. Chem., 44, 707-715.
[Yamasaki 1979] Yamasaki, Y.; Suzuki, Y. Purification and properties of three forms of alpha-glucosidase from germinated green gram (Phaseolus vidissimus Ten.) (1979), Agric. Biol. Chem., 43, 481-489.
[Killilea 1978] Killilea, S.D.; Clancy, M.J. Properties of potato alpha-glucosidase (1978), Phytochemistry, 17, 1429-1431.
[Peruffo 1978] Peruffo, A.D.B.; Renosto, F.; Pallavicini, C. alpha-Glucosidase from grape berries: partial purification and characterization (1978), Planta, 142, 195-201.
[Yamasaki 1978] Yamasaki, Y.; Suzuki, Y. Purification and properties of alpha-glucosidase and glucoamylase from Lentinus edodes (Berk.) Sing. (1978), Agric. Biol. Chem., 42, 971-980.
[Yamasaki 1977b] Yamasaki, Y.; Suzuki, Y.; Ozawa, J. Purification and properties of alpha-glucosidase from Mucor racemosus (1977), Agric. Biol. Chem., 41, 1553-1558.
[Yamasaki 1977d] Yamasaki, Y.; Suzuki, Y.; Ozawa, J. Purification and properties of alpha-glucosidase from Penicillium oxalicum (1977), Agric. Biol. Chem., 41, 1451-1458.
[Yamasaki 1976a] Yamasaki, Y.; Suzuki, Y.; Ozawa, J. Certain properties of crystalline alpha-glucosidase from Mucor javanicus (1976), Agric. Biol. Chem., 40, 1909-1915.
[Yamasaki 1973a] Yamasaki, Y.; Miyake, T.; Suzuki, Y. Purification and crystallization of alpha-glucosidase from Mucor javanicus (1973), Agric. Biol. Chem., 37, 131-137.
[Suzuki 1976] Suzuki, Y.; Yuki, T.; Kishigami, T.; Abe, S. Purification and properties of extracellular alpha-glucosidase of a thermophile, Bacillus thermoglucosidius KP 1006 (1976), Biochim. Biophys. Acta, 445, 386-397.
[Yamasaki 1976b] Yamasaki, Y.; Suzuki, Y.; Ozawa, J. Purification and properties of alpha-glucosidase from Penicillium purpurogenum (1976), Agric. Biol. Chem., 40, 669-676.
[Yamasaki 1974] Yamasaki, Y.; Suzuki, Y. Purification and properties of alpha-glucosidase from Bacillus cereus (1974), Agric. Biol. Chem., 38, 443-454.
[Chiba 1973] Chiba, S.; Saeki, T.; Shimomura, T. Purification and some properties of Saccharomyces logos alpha-glucosidase (1973), Agric. Biol. Chem., 37, 1823-1829.
[Flores-Carreon 1972] Flores-Carreon, A.; Ruiz-Herrera, J. Purification and characterization of alpha-glucosidase from Mucor rouxii (1972), Biochim. Biophys. Acta, 258, 496-505.
[Takahashi 1971] Takahashi, N.; Shimomura, T.; Chiba, S. Studies on alpha-glucosidase in rice. Part I. Isolation and some properties of alpha-glucosidase I and alpha-glucosidase II (1971), Agric. Biol. Chem., 35, 2015-2024.
[Takahashi 1968] Takahashi, M.; Shimomura, T. Biochemical studies on alpha-glucosidase from buckwheat (Fagopyrum esculentum Mönch). Part II. Purification of buckwheat alpha-glucosidase and some properties on maltose and soluble starch (1968), Agric. Biol. Chem., 32, 929-939.
[Matsui 1983] Matsui, H.; Chiba, S. Purification and some properties of pig liver acid alpha-glucosidase (1983), Agric. Biol. Chem., 47, 707-713.
[Minamiura 1982] Minamiura, N.; Matoba, K.; Nishinaka, H.; Yamamoto, T. Identity of alpha-glucosidase of human kidney with urine F-1 alpha-glucosidase (1982), J. Biochem., 91, 809-816.
[Hibi 1976] Hibi, N.; Chiba, S.; Shimomura, T. Purification and some properties of a neutral alpha-glucosidase from pig serum (1976), Agric. Biol. Chem., 40, 1805-1812.
[Reiser 1995] Reiser, V.; Gasperik, J. Purification and characterization of the cell-wall-associated and extracellular alpha-glucosidase from Saccharomyces fibuligera (1995), Biochem. J., 308, 753-760.
[Rolfsmeier 1995] Rolfsmeier, M.; Blum, P. Purification and characterization of a maltase from the extremely thermophilic crenarchaeote Sulfolobus solfataricus (1995), J. Bacteriol., 177, 482-485.
[Berthelot 1999] Berthelot, K.; Delmotte, F.M. Purification and characterization of an alpha-glucosidase from Rhizobium sp. (Robinia pseudoacacia L.) strain USDA 4280 (1999), Appl. Environ. Microbiol., 65, 2907-2911.
[Kita 1991] Kita, A.; Matsui, H.; Somoto, A.; Kimura, A.; Takata, M.; Chiba, S. Substrate specificity and subsite affinities of crystalline alpha-glucosidase from Aspergillus niger (1991), Agric. Biol. Chem., 55, 2327-2335.
[Muslin 2000] Muslin, E.H.; Kanikula, A.M.; Clark, S.E.; Henson, C.A. Overexpression, purification, and characterization of a barley alpha-glucosidase secreted by Pichia pastoris (2000), Protein Expr. Purif., 18, 20-26.
[Nakao 1994] Nakao, M.; Nakayama, T.; Harada, M.; Kakudo, A.; Ikemoto, H.; Kobayashi, S.; Shibano, Y. Purification and characterization of a Bacillus sp. SAM1606 thermostable alpha-glucosidase with transglucosylation activity (1994), Appl. Microbiol. Biotechnol., 41, 337-343.
[Saha 1991] Saha, B.C.; Zeikus, J.G. Characterization of thermostable alpha-glucosidase from Clostridium thermosulfuricum 39E (1991), Appl. Microbiol. Biotechnol., 35, 568-571.
[Saha 1993] Saha, B.C.; Bothast, R.J. Production and characteristics of an intracellular alpha-glucosidase from a color variant strain of Aureobasidium pullulans (1993), Curr. Microbiol., 27, 73-77.
[Constantino 1990] Constantino, H.R.; Brown, S.H.; Kelly, R.M. Purification and characterization of an alpha-glucosidase from a hyperthermophilic archaebacterium, Pyrococcus furiosus, exhibiting a temperature optimum of 105 to 115¦C (1990), J. Bacteriol., 172, 3654-3660.
[Gupta 1993] Gupta, A.K.; Gautam, S.P. Purification and properties of an extracellular alpha-glucosidase from the thermophilic fungus Malbranchea sulfurea (1993), J. Gen. Microbiol., 139, 963-967.
[Janda 1997] Janda, L.; Pavelka, T.; Tichy, P.; Spizek, J.; Petricek, M. Production and properties of alpha-glucosidase from the thermotolerant bacterium Thermomonospora curvata (1997), J. Appl. Microbiol., 83, 470-476.
[Bravo-Torres 2003] Bravo-Torres, J.C.; Calvo-Mendez, C.; Flores-Carreon, A.; Lopez-Romero, E. Purification and biochemical characterization of a soluble alpha-glucosidase from the parasite Entamoeba histolytica (2003), Antonie van Leeuwenhoek, 84, 169-178.
[Kato 2002] Kato, N.; Suyama, S.; Shirokane, M.; Kato, M.; Kobayashi, T.; Tsukagoshi, N. Novel alpha-glucosidase from Aspergillus nidulans with strong transglycosylation activity (2002), Appl. Environ. Microbiol., 68, 1250-1256.
[Kashiwabara 2000] Kashiwabara, S.I.; Azuma, S.; Tsuduki, M.; Suzuki, Y. The primary structure of the subunit in Bacillus thermoamyloliquefaciens KP1071 molecular weight 540,000 homohexameric alpha-glucosidase II belonging to the glycosyl hydrolase family 31 (2000), Biosci. Biotechnol. Biochem., 64, 1379-1393.
[Nishimoto 2001] Nishimoto, M.; Kubota, M.; Tsuji, M.; Mori, H.; Kimura, A.; Matsui, H.; Chiba, S. Purification and substrate specificity of honeybee, Apis mellifera L., alpha-glucosidase III (2001), Biosci. Biotechnol. Biochem., 65, 1610-1616.
[Tanaka 2002] Tanaka, Y.; Aki, T.; Hidaka, Y.; Furuya, Y.; Kawamoto, S.; Shigeta, S.; Ono, K.; Suzuki, O. Purification and characterization of a novel fungal alpha-glucosidase from Mortierella alliacea with high starch-hydrolytic activity (2002), Biosci. Biotechnol. Biochem., 66, 2415-2423.
[Kobayashi 2003] Kobayashi, I.; Tokuda, M.; Hashimoto, H.; Konda, T.; Nakano, H.; Kitahata, S. Purification and characterization of a new type of alpha-glucosidase from Paecilomyces lilacinus that has transglucosylation activity to produce alpha-1,3- and alpha-1,2-linked oligosaccharides (2003), Biosci. Biotechnol. Biochem., 67, 29-35.
[Raasch 2000] Raasch, C.; Streit, W.; Schanzer, J.; Bibel, M.; Gosslar, U.; Liebl, W. Thermotoga maritima AglA, an extremely thermostable NAD+-, Mn2+-, and thiol-dependent alpha-glucosidase (2000), Extremophiles, 4, 189-200.
[Shanmugam 2001] Shanmugam, V.; Sriram, S.; Babu, S.; Nandakumar, R.; Raguchander, T.; Balasubramanian, P.; Samiyappan, R. Purification and characterization of an extracellular alpha-glucosidase protein from Trichoderma viride which degrades a phytotoxin associated with sheath blight disease in rice (2001), J. Appl. Microbiol., 90, 320-329.
[Nashiru 2001] Nashiru, O.; Koh, S.; Lee, S.Y.; Lee, D.S. Novel alpha-glucosidase from extreme thermophile Thermus caldophilus GK24 (2001), J. Biochem. Mol. Biol., 34, 347-354.
[Martino 2001] Martino, A.; Schiraldi, C.; Fusco, S.; Di Lernia, I.; Costabile, T.; Pellicano, T.; Marotta, M.; Generoso, M.; van der Oost, J.; Sensen, C.W.; Charlebois, R.L.; Moracci, M.; Rossi, M.; De Rosa, M. Properties of the recombinant alpha-glucosidase from Sulfolobus solfataricus in relation to starch processing (2001), J. Mol. Catal. B, 11, 787-794.
[Chang 2001] Chang, S.T.; Parker, K.N.; Bauer, M.W.; Kelly, R.M. alpha-Glucosidase from Pyrococcus furiosus (2001), Methods Enzymol., 330, 260-269.
[Okuyama 2005] Okuyama, M.; Tanimoto, Y.; Ito, T.; Anzai, A.; Mori, H.; Kimura, A.; Matsui, H.; Chiba, S. Purification and characterization of the hyper-glycosylated extracellular alpha-glucosidase from Schizosaccharomyces pombe (2005), Enzyme Microb. Technol., 37, 472-480.
[Andreotti 2006] Andreotti, G.; Giordano, A.; Tramice, A.; Mollo, E.; Trincone, A. Hydrolyses and transglycosylations performed by purified alpha-D-glucosidase of the marine mollusc Aplysia fasciata (2006), J. Biotechnol., 122, 274-284.
[Ezeji 2006] Ezeji, T.C.; Bahl, H. Purification, characterization, and synergistic action of phytate-resistant alpha-amylase and alpha-glucosidase from Geobacillus thermodenitrificans HRO10 (2006), J. Biotechnol., 125, 27-38.
[Ernst 2006] Ernst, H.A.; Lo Leggio, L.; Willemoes, M.; Leonard, G.; Blum, P.; Larsen, S. Structure of the Sulfolobus solfataricus alpha-glucosidase: implications for domain conservation and substrate recognition in GH31 (2006), J. Mol. Biol., 358, 1106-1124.
[Yamasaki 2005] Yamasaki, Y.; Fujimoto, M.; Kariya, J.; Konno, H. Purification and characterization of an alpha-glucosidase from germinating millet seeds (2005), Phytochemistry, 66, 851-857.
[Marin 2006] Marin, D.; Linde, D.; Lobato, M.F. Purification and biochemical characterization of an alpha-glucosidase from Xanthophyllomyces dendrorhous (2006), Yeast, 23, 117-125.
[Giuliano 2004] Giuliano, M.; Schiraldi, C.; Marotta, M.R.; Hugenholtz, J.; De Rosa, M. Expression of Sulfolobus solfataricus alpha-glucosidase in Lactococcus lactis (2004), Appl. Microbiol. Biotechnol., 64, 829-832.
[Wongchawalit 2006] Wongchawalit, J.; Yamamoto, T.; Nakai, H.; Kim, Y.M.; Sato, N.; Nishimoto, M.; Okuyama, M.; Mori, H.; Saji, O.; Chanchao, C.; Wongsiri, S.; Surarit, R.; Svasti, J.; Chiba, S.; Kimura, A. Purification and characterization of alpha-glucosidase I from Japanese honeybee (Apis cerana japonica) and molecular cloning of its cDNA (2006), Biosci. Biotechnol. Biochem., 70, 2889-2898.
[Mohamed 2007] Mohamed, S.A.; Fahmy, A.S.; Salah, H.A. Disaccharidase activities in camel small intestine: Biochemical investigations of maltase-glucoamylase activity (2007), Comp. Biochem. Physiol. B, 146B, 124-130.
[Rolfsmeier 1998] Rolfsmeier, M.; Haseltine, C.; Bini, E.; Clark, A.; Blum, P. Molecular characterization of the alpha-glucosidase gene (malA) from the hyperthermophilic archaeon Sulfolobus solfataricus (1998), J. Bacteriol., 180, 1287-1295.
[Angelov 2006] Angelov, A.; Putyrski, M.; Liebl, W. Molecular and biochemical characterization of alpha-glucosidase and alpha-mannosidase and their clustered genes from the thermoacidophilic archaeon Picrophilus torridus (2006), J. Bacteriol., 188, 7123-7131.
[Tsujimoto 2007] Tsujimoto, Y.; Tanaka, H.; Takemura, R.; Yokogawa, T.; Shimonaka, A.; Matsui, H.; Kashiwabara, S.; Watanabe, K.; Suzuki, Y. Molecular determinants of substrate recognition in thermostable alpha-glucosidases belonging to glycoside hydrolase family 13 (2007), J. Biochem., 142, 87-93.
[Giannesi 2006] Giannesi, G.C.; Polizeli, M.de L.; Terenzi, H.F.; Jorge, J.A. A novel alpha-glucosidase from Chaetomium thermophilum var. coprophilum that converts maltose into trehalose: Purification and partial characterisation of the enzyme (2006), Process Biochem., 41, 1729-1735.
[Alarico 2008] Alarico, S.; da Costa, M.S.; Empadinhas, N. Molecular and physiological role of the trehalose-hydrolyzing alpha-glucosidase from Thermus thermophilus HB27 (2008), J. Bacteriol., 190, 2298-2305.
[McVie-Wylie 2008] McVie-Wylie, A.J.; Lee, K.L.; Qiu, H.; Jin, X.; Do, H.; Gotschall, R.; Thurberg, B.L.; Rogers, C.; Raben, N.; OCallaghan, M.; Canfield, W.; Andrews, L.; McPherson, J.M.; Mattaliano, R.J. Biochemical and pharmacological characterization of different recombinant acid alpha-glucosidase preparations evaluated for the treatment of Pompe disease (2008), Mol. Genet. Metab., 94, 448-455.
[Zibaee 2009] Zibaee, A.; Bandani, A.R.; Ramzi, S. Enzymatic properties of alpha- and beta-glucosidases extracted from midgut and salivary glands of rice striped stem borer, Chilo suppressalis Walker (Lepidoptera: Pyralidae) (2009), C. R. Biol., 332, 633-641.
[da Silva 2009] da Silva, T.M.; Michelin, M.; Damasio, A.R.; Maller, A.; Almeida, F.B.; Ruller, R.; Ward, R.J.; Rosa, J.C.; Jorge, J.A.; Terenzi, H.F.; Polizeli, M.d.e..L. Purification and biochemical characterization of a novel alpha-glucosidase from Aspergillus niveus (2009), Antonie van Leeuwenhoek, 96, 569-578.
[Chen 2010] Chen, D.L.; Tong, X.; Chen, S.W.; Chen, S.; Wu, D.; Fang, S.G.; Wu, J.; Chen, J. Heterologous expression and biochemical characterization of alpha-glucosidase from Aspergillus niger by Pichia pastroris (2010), J. Agric. Food Chem., 58, 4819-4824.
[Zhou 2009] Zhou, C.; Xue, Y.; Zhang, Y.; Zeng, Y.; Ma, Y. Recombinant expression and characterization of Thermoanaerobacter tengcongensis thermostable alpha-glucosidase with regioselectivity for high yield isomaltooligosaccharides synthesis (2009), J. Microbiol. Biotechnol., 19, 1547-1556.
[Kato 2011] Kato, M.; Kitajima, T.; Iefuji, H. Isolation and characterization of glucoamylase from a wastewater treatment yeast Hansenula fabianii J640, and construction of expression vector (2011), Appl. Microbiol. Biotechnol., 90, 981-987.
[Zhou 2010] Zhou, C.; Xue, Y.; Ma, Y. Enhancing the thermostability of alpha-glucosidase from Thermoanaerobacter tengcongensis MB4 by single proline substitution (2010), J. Biosci. Bioeng., 110, 12-17.
[Carvalho 2010] Carvalho, A.F.; Boscolo, M.; da Silva, R.; Ferreira, H.; Gomes, E. Purification and characterization of the alpha-glucosidase produced by thermophilic fungus Thermoascus aurantiacus CBMAI 756 (2010), J. Microbiol., 48, 452-459.
[Brown 1990] Brown, S.H.; Costantino, H.R.; Kelly, R.M. Characterization of amylolytic enzyme activities associated with the hyperthermophilic archaebacterium Pyrococcus furiosus (1990), Appl. Environ. Microbiol., 56, 1985-1991.
[Park 2013] Park, J.E.; Park, S.H.; Woo, J.Y.; Hwang, H.S.; Cha, J.; Lee, H. Enzymatic properties of a thermostable alpha-glucosidase from acidothermophilic crenarchaeon Sulfolobus tokodaii strain 7 (2013), J. Microbiol. Biotechnol., 23, 56-63.
[Choi 2013] Choi, K.H.; Hwang, S.; Cha, J. Identification and characterization of MalA in the maltose/maltodextrin operon of Sulfolobus acidocaldarius DSM639 (2013), J. Bacteriol., 195, 1789-1799.
[Ferrer 2005] Ferrer, M.; Golyshina, O.V.; Plou, F.J.; Timmis, K.N.; Golyshin, P.N. A novel alpha-glucosidase from the acidophilic archaeon Ferroplasma acidiphilum strain Y with high transglycosylation activity and an unusual catalytic nucleophile (2005), Biochem. J., 391, 269-276.
[Nawaz 2015] Nawaz, M.; Karim, A.; Aman, A.; Marchetti, R.; Qader, S.; Molinaro, A. Continuous degradation of maltose: improvement in stability and catalytic properties of maltase (alpha-glucosidase) through immobilization using agar-agar gel as a support (2015), Bioprocess Biosyst. Eng., 38, 631-638.
[Golyshina 2006] Golyshina, O.V.; Golyshin, P.N.; Timmis, K.N.; Ferrer, M. The 'pH optimum anomaly' of intracellular enzymes of Ferroplasma acidiphilum (2006), Environ. Microbiol., 8, 416-425.
[Kaewmuangmoon 2013] Kaewmuangmoon, J.; Kilaso, M.; Leartsakulpanich, U.; Kimura, K.; Kimura, A.; Chanchao, C. Expression of a secretory alpha-glucosidase II from Apis cerana indica in Pichia pastoris and its characterization (2013), BMC Biotechnol., 13, 16.
[Carvalho 2006] Carvalho, A.F.; Goncalves, A.Z.; da Silva, R.; Gomes, E. A specific short dextrin-hydrolyzing extracellular glucosidase from the thermophilic fungus Thermoascus aurantiacus 179-5 (2006), J. Microbiol., 44, 276-283 .
[De Oliveira 2016] De Oliveira, A.; Silvestre, M.; Garcia, N.; Alves-Prado, H.; Rodrigues, A.; Paz, M.; Fonseca, G.; Leite, R. Production and catalytic properties of amylases from Lichtheimia ramosa and Thermoascus aurantiacus by solid-state fermentation (2016), ScientificWorldJournal, 2016, 7323875 .
[Park 2014] Park, I.; Lee, H.; Cha, J. Glycoconjugates synthesized via transglycosylation by a thermostable alpha-glucosidase from Thermoplasma acidophilum and its glycosynthase mutant (2014), Biotechnol. Lett., 36, 789-796 .
[Seo 2011] Seo, S.; Choi, K.; Hwang, S.; Kim, J.; Park, C.; Rho, J.; Cha, J. Characterization of the catalytic and kinetic properties of a thermostable Thermoplasma acidophilum alpha-glucosidase and its transglucosylation reaction with arbutin (2011), J. Mol. Catal. B, 72, 305-312 .
[Jung 2016] Jung, J.H.; Seo, D.H.; Holden, J.F.; Kim, H.S.; Baik, M.Y.; Park, C.S. Broad substrate specificity of a hyperthermophilic alpha-glucosidase from Pyrobaculum arsenaticum (2016), Food Sci. Biotechnol., 25, 1665-1669 .
[Wang 2017a] Wang, J.; Li, W.; Niu, D.; Singh, S.; Lu, F.; Liu, X. Improved synthesis of isomaltooligosaccharides using immobilized alpha-glucosidase in organic-aqueous media (2017), Food Sci. Biotechnol., 26, 731-738 .
[Wang 2017b] Wang, S.; Wang, Q.; Zhou, Y.; Lu, Z.; Zhang, G.; Ma, Y. A new GH13 alpha-glucosidase from alkaliphilic Bacillus pseudofirmus 703 with both exo-alpha-1, 4-glucosidase and oligo-1, 6-glucosidase activities toward amylopectin (2017), Int. J. Biol. Macromol., 101, 973-982 .
[Kim 2017] Kim, N.R.; Jeong, D.W.; Ko, D.S.; Shim, J.H. Characterization of novel thermophilic alpha-glucosidase from Bifidobacterium longum (2017), Int. J. Biol. Macromol., 99, 594-599 .
[Zhao 2017] Zhao, N.; Xu, Y.; Wang, K.; Zheng, S. Synthesis of isomalto-oligosaccharides by Pichia pastoris displaying the Aspergillus niger alpha-glucosidase (2017), J. Agric. Food Chem., 65, 9468-9474 .
[Chen 2018] Chen, P.; Xu, R.; Wang, J.; Wu, Z.; Yan, L.; Zhao, W.; Liu, Y.; Ma, W.; Shi, X.; Li, H. Starch biotransformation into isomaltooligosaccharides using thermostable alpha-glucosidase from Geobacillus stearothermophilus (2018), PeerJ, 6, e5086 .